Possible Homo sapiens genes, matched automatically to the figure's text: VDAC1, CREG1

Caption: (A) Wild-type strain in the absence of β-lactams. During regular bacterial growth, the peptidoglycan degradation products, MurNac-peptides [N-acetylglucosaminyl-1,6-anhydro- N-acetylmuramyl-tri (or tetra) peptides], are generated in the periplasm through the activity of PBP4 and several other enzymes. These products are then internalized through the permease AmpG, and processed in the cytoplasm by the β-N-acetylglucosaminidase NagZ and the N-acetyl-anhydromuramyl-L-alanine amidase AmpD. P. aeruginosa has two additional AmpD proteins, AmpDh2 that it is apparently located in the outer membrane and AmpDh3 that is still of unknown location. The generated tripeptides are then incorporated to the murein biosynthesis pathway to yield the UDP-MurNac-pentapeptides that will be exported to the periplasm and incorporated to the peptidoglycan, to complete the recycling process. In the absence of β-lactam antibiotics, these UDP-MurNac-pentapeptides interact with AmpR, which functions as a negative regulator of ampC expression. (B) Growth of wild-type strain in the presence AmpC inducer β-lactams. During growth in the presence of certain β-lactams (AmpC inducers), such as cefoxitin or imipenem, AmpC is produced at high levels, conferring natural (intrinsic) resistance to the antibiotic, provided it is a good substrate for the enzyme (as occurs for cefoxitin but not for imipenem). The exact mechanism responsible for the induction of the expression of AmpC in the presence of these antibiotics is still not fully understood. One of the components of the induction process is apparently the saturation of AmpD, due to the enhanced generation of its substrate (MurNac-tripeptides). The accumulated MurNAc-tripeptides are thought to displace the UDP-MurNAc-pentapeptides from AmpR, converting it into an activator of ampC transcription. Our results, and other previous indirect evidences, suggest that the inhibition of PBP4 by these β-lactam antibiotics (known to be the most potent PBP4 inhibitors) plays a major role in the ampC induction process, and determines the activation of the CreBC (BlrAB) two-component regulator. The exact function of the signal transducer AmpE, located in the inner membrane, still needs to be elucidated, but apparently interacts with both AmpD and PBP4. (C) Growth of the AmpD and/or PBP4 mutants in the presence of AmpC non-inducer β-lactams (most antipseudomonal cephalosporins and penicillins, such as ceftazidime or piperacillin, respectively). The inactivation of PBP4 or AmpD produces a very similar constitutive ampC overexpression. Both mechanisms ultimately relay in the activation of AmpR, which changes its activity from negative to positive regulator of ampC expression. Independently of the mechanism, AmpC overexpression itself is shown to confer only moderate (low-level) acquired resistance to non-inducer β-lactams. Additionally, the inactivation of PBP4 specifically activates the CreBC (BlrAB) system, which drives, in conjunction with the AmpC overexpression, the high-level β-lactam resistance response.
Paper: β-Lactam Resistance Response Triggered by Inactivation of a Nonessential Penicillin-Binding Protein. Bartolomé Moya, et al. PLoS Pathog. 2009 Mar;5(3):e1000353. PMC2654508, F2
Pathway figure: Beta-Lactam Resistance Response Triggered by Inactivation of a Nonessential Penicillin-Binding Protein
